C1a-C1a:C1z+*-*+C2c:*-*; C1x-C1b:C1y+*-*+O2b:C1z-C2b; C1y-C2b:C1x-*:C1x+C2c-C1b+C2c; C1y-C2c:*-*:C1a+C1x+C1z-C1a+C1b+C2b; C1z-C2b:C1a+C2y-*+*:C1x+C1y-C1b+C2c; C2a-C1a:*-*:C2c-C2c; C2y-C2c:C1z+*-*+C1a:C1x+C2x-C1b+C2b
KEGG reaction class RC02337 (atom-type changes at the reaction centre, the different atoms and the matched atoms)

[Substrate-product pairs]
- trans,trans-Farnesyl diphosphate / (+)-Valencene

[Reactions]
- trans,trans-Farnesyl diphosphate <=> (+)-Valencene + Diphosphate (R08691)
